EPL1 (SGD:S000001870)
GO-CAM causal activity model. Organism: Saccharomyces cerevisiae S288C.

Annotated activities:
- EPL1 acts in positive regulation of macroautophagy [mutant phenotype: PMID 22539722]
- EPL1 acts in regulation of transcription by RNA polymerase II [direct assay: PMID 10911987]
- EPL1 acts in DNA repair [direct assay: PMID 15610740]
Other statements:
- EPL1 (contributes to histone acetyltransferase activity) [direct assay: PMID 10911987]
- EPL1 (part of NuA4 histone acetyltransferase complex) [direct assay: PMID 10911987]
- EPL1 (part of piccolo histone acetyltransferase complex) [direct assay: PMID 12782659]